SynGO synapse annotation of Htr1b
Organism: Rattus norvegicus
Type: Gene Ontology causal activity model
Rationale: The authors used whole cell patch clamp recording from the calyx of held to show that application of 5HT attenuated EPSPs, and only agonists of 5HT1b receptor could mimick this effect (conversely for the respective antagonits). In addition, the authors found that 5HT affects the paired pulse ration thereby identifying its site of action as presynaptic. 19/3/2018 Pim - Fig.3: "5-Hydroxytryptamine (5-HT) inhibits presynaptic Ca2+currents, buthas no effect on presynaptic K+currents. ". Experimental description: Materials & Methods

Annotated activities:
1. activity of Htr1b [PMID 17067296]
   part of: regulation of synaptic vesicle exocytosis (occurs in calyx of Held) [PMID 17067296]

Gene products: Htr1b